Regulon: PDR1 regulon
Organism: Saccharomyces cerevisiae S288c
Source: YEASTRACT+ (part 1 of 6)
Targets: 6108 genes: 541 with DNA binding evidence, 6076 with expression evidence, 509 with both
Sign: positive means that the factor raises the gene's expression
Systematic name: YGL013C
Product: drug-responsive transcription factor PDR1

DNA footprinting (direct evidence; Hallstrom 2001, PMID 11323424). Strain S288c. Condition: in vitro. Genes bound (1):
IPT1

RT-PCR - wt vs mutant promoter sequence (direct evidence; Miura 2001, PMID 11557050). Strain FY1679-28C. Condition: Exponential phase cells grown in YPAD (1% yeast extract, 2% peptone, 0.004% adenine sulfate, 2% glucose). Genes positively regulated (1):
SPO24

Chip-on-chip (direct evidence; Harbison 2004, PMID 15343339). Strain S288c. Genes bound (8):
MRX10, IRC3, OTU2, YHL012W, RMA1, VPS38, ATX1, JIP5

EMSA (direct evidence; Zhu 2004, PMID 15452273). Strain S288c. Condition: SD medium. Genes bound (2):
MAG1, DDI1

Chip-on-chip (direct evidence; Salin 2008, PMID 18627600). Strain BY4742. Condition: YPD + 1 mM of selenite. Genes bound (1):
RPN4

Fluorescence polarization binding curves against 18mer promoter regions (direct evidence; PMID 37873734). Condition: in vitro. Genes bound (9):
PDR15, YAP5, HXT9, CWP2, ICT1, RPS18B, PDR5, TEF1, FLR1

Chip-on-chip (direct evidence; Lee 2002, PMID 12399584). Strain S288c. Condition: YPD medium; mid-log phase. Genes bound (135):
AMN1, COS111, HMLALPHA2, YCL065W, PAU3, ADH7, HBT1, NOP14, RPN5, IWR1, RPS16B, RPL13A, TSR1, RMD1, YDR042C, LYS4, MRX10, HXT7, MOR1, KEI1, YPR1, UGO1, RPL27B, PAU10, YDR543C,
YDR544C, YRF1-1, RPL12A, ALD5, RPS24A, SLX8, RPL22B, IGD1, ERJ5, RPS26A, YGL177W, CDC20, VPS73, ERG26, COS6, YRF1-3, YHL049C, COS8, NAM8, RTC3, MSR1, RPL42B, CHS7, EGD2, MDM31,
UTP9, RIX1, SMN1, YIL177C, YIL175W, YIL174W, RPL16A, TAO3, FAF1, CFD1, YJL225C, ECM25, SOP4, BUD19, PRE3, VPS55, MGM101, YKL225W, GEX2, YLL067C, YLL066C, YLL065W, DNM1, FRS1, YLR162W,
ENT2, HRD3, PAU4, YLR463C, YRF1-4, YRF1-5, YML133C, COS3, CTK3, BUL2, TAF13, PAH1, CUS1, YHM2, YRF1-6, YNL338W, YNL337W, COS1, YTP1, SIN4, RPL16B, PYP1, PAU6, RPS19A, REX4,
YOL079W, AVO1, YOR268C, PAC1, SLY41, YOR318C, HSH49, RDR1, FRE3, YRF1-7, VIK1, YPL251W, RPL36B, POC4, VTC3, YPR170C, ARR3, YPR202W, YPR203W, BI3, BI4, VAR1, FUN26, YBL113C, YBL112C,
YBL111C, YBL109W, RPL23A, ECM15, ATP3, FIG1, MUM2, YJL043W, YCL075W, YNCO0011W

Chip-on-chip (direct evidence; Harbison 2004, PMID 15343339). Strain S288c. Condition: YPD medium; mid-log phase. Genes bound (87):
ADH7, HBT1, NOP14, RPN5, RPS16B, RPL13A, MOR1, YPR1, UGO1, RPL27B, YDR543C, YDR544C, YRF1-1, RPL12A, RPS24A, SLX8, RPL23B, IGD1, VPS73, RPL28, YRF1-3, YHL049C, RTC3, MSR1, RPL42B,
CHS7, EGD2, MDM31, RIX1, YIL175W, YIL174W, RPL16A, TAO3, MET18, RPL2B, BUD19, VPS55, YLL065W, HRD3, YLR462W, YLR463C, YLR464W, YLR465C, YRF1-4, YRF1-5, YML133C, COS3, BUL2, PAH1, CUS1,
YHM2, YRF1-6, YNL338W, YNL337W, SIN4, RPL16B, REX4, AVO1, ATP19, RUP1, SFL1, YOR268C, PAC1, YOR318C, HSH49, FRE3, YRF1-7, VIK1, YPL251W, RPL33A, VTC3, CTF19, YPR170C, BSP1, YPR202W,
YPR203W, FUN26, NUP60, YBL113C, YBL112C, YBL111C, YBL109W, RPL23A, FIG1, MUM2, MHP1, YCL074W

Chip-on-chip (direct evidence; Workman 2006, PMID 16709784). Strain S288c. Genes bound (40):
EMC1, AGP1, KCC4, YCR087C-A, TMA17, SYO1, YDL038C, BAP3, HEM12, IZH1, EMI2, VHR2, YER079W, BEM2, AAD16, IGD1, ROK1, GPG1, STF2, UGA1, NSR1, SDA1, AIM17, FMP33, YKL091C,
MAE1, HSP104, YLR252W, YML131W, HOR7, IST1, MDH2, TRM13, RKI1, DCS2, RPA135, GDB1, YBL028C, YBR053C, YCR108C

ChIP-exo (direct evidence; Rossi 2021, PMID 33692541). Strain BY4741. Condition: YPD medium, 25.C. Genes bound (211):
TEF2, ICS2, AMN1, RPS6B, ADY2, ADP1, PGK1, TVS1, BUD31, SSB1, RPN4, GAL3, SNQ2, RPL4B, ENA5, ENA2, ENA1, RPS13, IPT1, DNF2, GIR2, HSP78, SWM1, MHR1, GIC2,
EFT2, PDR15, API2, SNA2, GLY1, IES6, ANP1, UTR5, HYP2, ARB1, PHM8, RPS8B, LSM5, GAT1, QCR6, PHO4, FZF1, HXK2, MIG2, RPL1B, RPL28, YGL088W, MMS2, HNM1, RPL7A,
MPS2, HSF1, AFT1, PUS2, PYC1, OLE1, PMA1, BRP1, EFM5, YGR035C, CAX4, FMP48, ERG25, TPO2, VPS62, BTN2, TDH3, YGR210C, ZPR1, YAP1802, MPC3, YOR1, RPL8A, ERG11, ERC1,
ENO2, CTR2, RPS4B, YHR214W, IMA3, GPP1, RPL34B, MET28, YAP5, HXT9, IMA5, RPS14B, HSP150, CIS3, TDH2, RPS5, MNN4, PTK1, GPM1, YKL097C, CWP2, TEF4, BLI1, FBA1, CAP1,
YKR041W, UTH1, UBI4, ENT4, TPO1, ISA1, HSP104, SSA2, PUF3, YEH1, RPL15A, PDC1, ERG3, RPL10, ICT1, YLR108C, AHP1, CCW12, RSO55, ACO1, CIS1, TAL1, ILV5, PHO84, BUD22,
SOK2, AAC1, NAT4, MOT3, YMR103C, ICY1, TDA1, PCL1, ZWF1, NAR1, PDR16, ELA1, SSB2, RPL9B, SIS1, LST8, HXT11, GRE2, TRM13, RPL18A, SHR5, ZEO1, ADH1, MAM3, RPL3,
RTS2, BUD21, RPS7A, EFT1, ATG40, PDR5, DFR1, ENV9, SRL1, MOD5, SNC2, PDR10, TYE7, PUT4, FIT2, ATG41, GUP2, POC4, GIP3, ISU1, SSE1, RPS6A, RPS9A, YPL068C, HTC1,
PMA2, SKS1, CIT3, GLN1, YPR064W, ROX1, TEF1, GDH3, BDH2, CDC19, SSA1, EFB1, YAR064W, YAR066W, RPS8A, YBL044W, ECM13, PRE7, YBL029C-A, LDB7, PDR3, FLR1, RPL4A, UBX6, LYS20,
YDR524C-B, YGR035W-A, YGR146C-A, YHR213W-A, YIR018C-A, VMA9, KSH1, COA2, SPO24, YJL047C-A, YHR213W-B

CUT&RUN (direct evidence; PMID 37873734). Strain FY1679–28c . Condition: YPD medium. Genes bound (111):
ADY2, TVS1, YDR010C, SNQ2, RPS11A, ENA1, RSM10, IPT1, SNF11, YAP6, YDR274C, TLD1, SUR2, HXT3, SVF1, MRP1, PDR15, RPL27B, PDA1, MIG2, OLE1, YGR017W, RTS3, RTA1, RPS0A,
PXR1, YHI9, LAM4, YCK1, SPL2, ARO9, YHR214W, IMA3, XBP1, SGA1, RGI2, VHR1, MET28, YAP5, IMA4, HXT9, IMA5, HXT8, RSF2, CWP2, MMO1, PHD1, LAC1, CAP1, TPO1,
MIM2, ERG27, CIS1, INA1, PGA3, CUE4, LAF1, YMR103C, ICY1, SCS7, PDR16, YGP1, ARE2, IMA2, HXT11, GRE2, RSB1, SKI7, BUD21, ATG40, PDR5, YRR1, DDP1, GAC1, TPO4,
MOD5, SNC2, PDR10, PUT4, MRS6, RPL36B, GIP3, ISU1, RLM1, YPL088W, YPL068C, RGL1, YPL062W, ALD6, DIG1, CAM1, NCE102, RTG3, SLA1, LDB7, PDR3, IML2, YGR035W-A, YHR213W-A, DPI8,
YKL096C-B, CMC4, YMR272W-B, YPL257W-A, YPL257W-B, SPO24, SNR3, YGR161W-C, YHR213W-B, YLR412C-A, YNCP0001C

ChIP-exo (direct evidence; PMID 40035556). Strain  CEN.PK 113-5D. Condition: Minimal medium + 40 mM of acetic acid. Genes bound (130):
AMN1, CIT2, YCR006C, PGK1, PMP1, MRX19, KNH1, STP4, SIT4, RPN4, SNQ2, MRH1, TPI1, RRG1, IPT1, SNF11, HXT3, PDR15, SNA2, RBA50, GLY1, IES6, GCN4, MIT1, MNN1,
HIS1, MET6, IES5, MIG2, RPL28, YGK1, SDS23, OLE1, CGR1, LEU1, PMA1, YGR035C, CAX4, FMP48, ERG25, TDH3, PXR1, YOR1, HXT4, HXT1, CTR2, RGI2, VHR1, GPP1, MNN4,
GPM1, HAP4, CWP2, BLI1, FBA1, MMO1, LAC1, CAP1, YKR041W, UTH1, TPO1, TRX1, PDC1, FMP25, AHP1, CCW12, YLR112W, HOG1, FKS1, TAL1, ILV5, INA1, BUD22, ERG5, SOK2,
ICY1, HAS1, TDA1, PDR16, RPS3, YGP1, MFA2, RPL9B, SUN4, AQR1, HHF2, GRE2, ZEO1, DUF1, MHF1, ADH1, PLB3, RPL3, ATG40, PDR5, SLP1, GAC1, IRC13, DFR1, TPO4,
MOD5, CPA1, SPS4, SFG1, HSH49, TYE7, ATG41, CUP9, YPL068C, HTC1, RGL1, SKS1, RMI1, GLN1, VMA13, ROX1, CDC19, YAL037W, EFB1, YBL029C-A, YBL029W, HHF1, HHT1, YRO2, ARG3,
LYS20, YDR524C-B, YER053C-A, CMC4, SPO24

ChIP-exo (direct evidence; PMID 40035556). Strain  CEN.PK 113-5D. Condition: Minimal medium. Genes bound (57):
RPL21A, RPN4, SNQ2, TPI1, IPT1, SNF11, HTA1, HXT3, PDR15, VMA3, MIG2, RPT6, ALG13, MPO1, YGR035C, CAX4, YAP1802, ERG11, CTR2, RGI2, VHR1, GPM1, BLI1, FBA1, TPO1,
TRX1, PDC1, CCW12, YLR112W, RNH203, EXG1, CIS1, SEC59, BUD22, PDR16, YNL134C, RPL9B, ZEO1, INO4, MHF1, ADH1, ATG40, PDR5, IRC13, DFR1, SNC2, PDR10, YPL068C, HTC1, RGL1,
GLN1, YAL037W, EFB1, ECM15, HHT1, YDR524C-B, SPO24

lacZ - wt vs TF mutant (indirect evidence; Brôco 1999, PMID 10572257). Strain S288c. Condition: Minimal medium; mid-log phase. Genes positively regulated (1):
FLR1

Microarray analysis - wt vs TF mutant (indirect evidence; DeRisi 2000, PMID 10734226). Strain FY1679-28C/TDEC. Condition: Cells in exponential-phase in SC medium expressing Pdr1 and Pdr3 hyperactive alleles. Genes positively regulated (22):
SNQ2, PDR15, HXK1, SCW11, YGR035C, SLI1, MPC3, YOR1, YLL056C, ICT1, MET17, CIS1, INA1, PDR16, YGP1, DSE4, COS10, GRE2, RSB1, ATG40, PDR5, YPL088W

Microarray analysis - wt vs TF mutant (indirect evidence; DeRisi 2000, PMID 10734226). Strain FY1679-28C/TDEC. Condition: Cells in exponential-phase in SC medium expressing Pdr1 and Pdr3 hyperactive alleles. Genes negatively regulated (21):
ARO3, YEL073C, IRC7, ZRT1, CTT1, BIO2, DUR3, INO1, YLR460C, SOV1, FET4, MEP2, EFM6, BIO3, BSC5, ZPS1, ARG1, IZH2, EEB1, PDR12, TDA6

lacZ - wt vs TF mutant (indirect evidence; Hallstrom 2000, PMID 10980204). Strain S288c. Condition: Minimal medium; mid-log phase. Genes positively regulated (1):
PDR5

 (Hallstrom 2000, PMID 10980204). Strain S288c. Genes regulated, sign not stated (1):
PDR3

lacZ - wt vs TF mutant (indirect evidence; Zhang 2001, PMID 11134057). Strain SEY6210. Condition: mid-log phase, minimal media. Genes positively regulated (1):
YRR1

lacZ - wt vs TF mutant (indirect evidence; Hallstrom 2001, PMID 11323424). Strain S288c. Condition: cells grown to mid log phase in synthetic medium; double pdr1/3 mutant. Genes positively regulated (1):
PDR5

lacZ - wt vs TF overexpression (indirect evidence; do Valle Matta 2001, PMID 11470516). Strain S288c. Condition: SC medium; mid-log phase. Genes positively regulated (1):
SNQ2

lacZ - wt vs TF mutant (indirect evidence; do Valle Matta 2001, PMID 11470516). Strain S288c. Condition: SC medium; mid-log phase. Genes positively regulated (2):
YOR1, PDR5

Northern blot - wt vs TF overexpression (indirect evidence; do Valle Matta 2001, PMID 11470516). Strain S288c. Condition: SC medium; mid-log phase. Genes positively regulated (4):
TPO1, CIS1, PDR16, BDH2

ATAC-PCR - wt vs TF mutant (indirect evidence; Miura 2001, PMID 11557050). Strain FY1679-28C. Condition: Exponential phase cells grown in YPAD (1% yeast extract, 2% peptone, 0.004% adenine sulfate, 2% glucose). Genes positively regulated (8):
YAL066W, ADH5, RPN4, SNQ2, YOR1, PCL5, LAF1, PDR5

ATAC-PCR - wt vs TF overexpression (indirect evidence; Miura 2001, PMID 11557050). Strain FY1679-28C. Condition: Exponential phase cells grown in YPAD (1% yeast extract, 2% peptone, 0.004% adenine sulfate, 2% glucose). Genes positively regulated (19):
ADH5, RIB5, HIS4, RPN4, SNQ2, SDT1, MIG2, ENO1, YOR1, PCL5, MPC2, PDC1, ARG7, LAF1, PDR16, PDR5, CPA1, ASN1, SPO24

lacZ - wt vs TF mutant (indirect evidence; Miura 2001, PMID 11557050). Strain FY1679-28C. Condition: Exponential phase cells grown in YPAD (1% yeast extract, 2% peptone, 0.004% adenine sulfate, 2% glucose). Genes positively regulated (1):
SPO24

lacZ - wt vs TF overexpression (indirect evidence; Miura 2001, PMID 11557050). Strain FY1679-28C. Condition: Exponential phase cells grown in YPAD (1% yeast extract, 2% peptone, 0.004% adenine sulfate, 2% glucose). Genes positively regulated (1):
SPO24

 (Zhang 2001, PMID 11602584). Strain S288c. Genes regulated, sign not stated (1):
PDR3

Proteomics - wt vs TF mutant (indirect evidence; Nawrocki 2001, PMID 11683503). Strain FY1679-28C. Condition: Cells grown in SC medium at 29.C up to an OD (600 nm) of 0.18. Genes negatively regulated (20):
ARA1, THR4, YDL124W, TIM9, MXR1, SSA4, HSP12, YFR006W, HXK1, YJR096W, YNK1, TFS1, SAM1, PGM2, GOR1, GRE2, HSP10, LSP1, YBL036C, TDH1

2D electrophoresis (TF overexpression mutant vs TF deletion mutant) (indirect evidence; Nawrocki 2001, PMID 11683503). Strain FY1679-28C. Condition: Cells grown in SC medium at 29.C up to an OD (600 nm) of 0.18. Genes negatively regulated (7):
THR4, HSP12, YFR006W, HXK1, YNK1, HIS3, TDH1

2D electrophoresis (pdr3DELTA mutant overexpressing PDR1 vs pdr1DELTApdr3DELTA double mutant) (indirect evidence; Nawrocki 2001, PMID 11683503). Strain FY1679-28C. Condition: Cells grown in SC medium at 29.C up to an OD (600 nm) of 0.18. Genes positively regulated (11):
THR4, DLD3, GLY1, HXK2, TDH2, COF1, PDR16, GRE2, HIS3, YPL088W, LYS20

2D electrophoresis (pdr3DELTA mutant overexpressing PDR1 vs pdr1DELTApdr3DELTA double mutant) (indirect evidence; Nawrocki 2001, PMID 11683503). Strain FY1679-28C. Condition: Cells grown in SC medium at 29.C up to an OD (600 nm) of 0.18. Genes negatively regulated (10):
YDL124W, SSA4, HSP12, HXK1, PNC1, YJR096W, UGP1, ALD3, GOR1, TDH1

Proteomics - wt vs TF mutant (indirect evidence; Nawrocki 2001, PMID 11683503). Strain FY1679-28C. Condition: Cells grown in SC medium at 29.C up to an OD (600 nm) of 0.18. Genes positively regulated (18):
ARP2, TRR1, DLD3, GLY1, HXK2, PNC1, MSP1, ARG4, CCT8, TDH2, UGP1, COF1, ALD3, PDR16, HIS3, YPL088W, MET16, LYS20

2D electrophoresis (TF overexpression mutant vs TF deletion mutant) (indirect evidence; Nawrocki 2001, PMID 11683503). Strain FY1679-28C. Condition: Cells grown in SC medium at 29.C up to an OD (600 nm) of 0.18. Genes positively regulated (7):
DLD3, GLY1, COF1, ALD3, GRE2, YPL088W, LYS20

Northern blot - wt vs TF mutant (indirect evidence; Teixeira 2002, PMID 11906193). Strain S288c. Condition: response to herbicide-induced stress (2-methyl-4-chlorophenoxyacetic acid - MCPA). Genes positively regulated (2):
TPO1, PDR5

 (Owsianik 2002, PMID 11918814). Strain S288c. Genes regulated, sign not stated (1):
RPN4

Microarray analysis - wt vs TF mutant (indirect evidence; Devaux 2002, PMID 11943188). Strain FY1679-28C. Condition: Mitochondrial dysfunction; rho0 petites grown in YPD medium to exponential phase. Genes negatively regulated (4):
YGR035C, ICT1, CIS1, RSB1

Microarray analysis - wt vs TF mutant (indirect evidence; Tuttle 2003, PMID 12411429). Strain S288c. Condition: Exponential phase cells cultivated in YPD growth medium. Genes positively regulated (17):
CTP1, TVS1, SNQ2, YGR035C, YOR1, YHR214W, YHR214W-A, OSI1, TPO1, CIS1, LAF1, LYS9, RSB1, FIT2, YPL088W, YAR066W, YAR068W

Northern blot - wt vs TF mutant (indirect evidence; Tuttle 2003, PMID 12411429). Strain S288c. Condition: Iron depletion; Exponential phase cells cultivated in CM growth medium supplemented with BPS. Genes positively regulated (1):
ICT1

Northern blot - wt vs TF mutant (indirect evidence; Tuttle 2003, PMID 12411429). Strain S288c. Condition: Iron repletion; Exponential phase cells cultivated in CM growth medium. Genes positively regulated (1):
PDR5

Northern blot - wt vs TF mutant (indirect evidence; Meyers 1992, PMID 1319843). Strain S288c. Condition: YPGal medium; mid-log phase. Genes positively regulated (1):
PDR5

 (Wehrschütz-Sigl 2004, PMID 15009193). Strain S288c. Genes regulated, sign not stated (2):
SNQ2, PDR5

Microarray analysis - wt vs TF mutant (indirect evidence; Onda 2004, PMID 15145054). Strain S288c. Genes regulated, sign not stated (1):
HXT12

Northern blot - wt vs TF overexpression (indirect evidence; Gao 2004, PMID 15294907). Strain S288c. Condition: Treatment with cycloheximide at a final concentration of 0.2 ?g/ml for 45 min. Genes positively regulated (1):
PDR5

Western blot - wt vs TF mutant (indirect evidence; Kolaczkowski 2004, PMID 15302821). Strain SEY6210. Condition: HA-tagged Lac1 protein. Genes positively regulated (2):
LAG1, LAC1

Northern blot - wt vs TF mutant (indirect evidence; Kolaczkowski 2004, PMID 15302821). Strain SEY6210. Condition: YPD. Genes positively regulated (1):
LAC1

Microarray analysis - wt vs TF mutant (indirect evidence; Lucau-Danila 2005, PMID 15713640). Strain S288c. Condition: YPD medium + 20 mg/L benomyl. Genes positively regulated (7):
BTN2, VHR1, IMA4, TPO1, CIS1, APJ1, PDR5

Microarray analysis - wt vs TF mutant (indirect evidence; Lucau-Danila 2005, PMID 15713640). Strain S288c. Genes regulated, sign not stated (1):
RSB1

 (Panwar 2006, PMID 16407254). Strain S288c. Genes regulated, sign not stated (1):
RSB1

Microarray analysis - wt vs TF mutant (indirect evidence; Anderson 2006, PMID 16896209). Strain S288c. Condition: YPD medium + increasing fluconazole concentrations (evolution during 100 generations). Genes negatively regulated (26):
DIN7, FTR1, HSP12, SCM4, CLB1, ERG7, YHR095W, ELO1, RRT7, ERG6, ERG5, FET3, ERG29, ERG8, SKO1, YNL134C, CYB5, MRPL50, AGA1, ZEO1, IZH2, TIR4, AFI1, MRM1, SAM3,
HSP26

Microarray analysis - wt vs TF mutant (indirect evidence; Anderson 2006, PMID 16896209). Strain S288c. Condition: YPD medium + increasing fluconazole concentrations (evolution during 400 generations). Genes positively regulated (9):
YGR035C, YOR1, ERG11, ICT1, PDR16, GRE2, RSB1, PDR5, YPL088W

Microarray analysis - wt vs TF mutant (indirect evidence; Anderson 2006, PMID 16896209). Strain S288c. Genes regulated, sign not stated (2):
ILV5, YGP1

 (Alenquer 2006, PMID 17156010). Strain S288c. Genes regulated, sign not stated (2):
TPO1, PDR5

Microarray analysis - wt vs TF mutant (indirect evidence; Fardeau 2007, PMID 17158869). Strain BY4742. Condition: Cells were cultured in YPD up to an A600 of 0.5, supplemented with 40 microg/mL fluphenazine and incubated for various periods of time (2, 5, 10, 20, 40, 40, 80 min). Genes positively regulated (9):
RTN2, SNQ2, YOR1, ICT1, CIS1, GRE2, RSB1, YPR027C, BDH2

Microarray analysis - wt vs TF mutant (indirect evidence; Schüller 2007, PMID 17881724). Strain S288c. Condition: 0.3 mM 2,4-dichlorophenol. Genes negatively regulated (16):
ARA1, HSP30, PRM7, SIR4, CUP1-1, GRE3, PRM5, RCN1, KAE1, NCW2, SMC6, ERO1, NCE103, NRM1, TMC1, MRX11

Northern blot - wt vs TF mutant (indirect evidence; Schüller 2007, PMID 17881724). Strain S288c. Condition: 0.3 mM 2,4-dichlorophenol. Genes positively regulated (3):
SNQ2, PDR15, YOR1

Northern blot - wt vs TF mutant (indirect evidence; Schüller 2007, PMID 17881724). Strain S288c. Condition: 10 mM benzyl alcohol. Genes positively regulated (1):
PDR5

RT-PCR - wt vs TF mutant (indirect evidence; Teixeira 2008, PMID 18086556). Strain S288c. Genes regulated, sign not stated (1):
FLR1

Western blot - wt vs TF mutant (indirect evidence; Ikeda 2008, PMID 18287536). Strain SEY6210. Condition: wt versus TF mutant. Genes positively regulated (1):
RSB1

Northern blot - wt vs TF mutant (indirect evidence; Kolaczkowska 2008, PMID 18307995). Strain S288c. Condition: SC medium; mid-log phase. Genes positively regulated (1):
SNQ2

lacZ - wt vs TF mutant (indirect evidence; Kolaczkowska 2008, PMID 18307995). Strain S288c. Condition: SC medium; mid-log phase. Genes positively regulated (4):
PDR1, YOR1, PDR5, PDR3

RT-PCR - wt vs TF mutant (indirect evidence; Salin 2008, PMID 18627600). Strain BY4742. Condition: YPD + 0, 40, 60 or 80 minutes with 1 mM of selenite. Genes positively regulated (1):
RPN4

Microarray analysis - wt vs TF mutant (indirect evidence; Hazelwood 2010, PMID 19915041). Strain CEN.PK113-5D. Condition: 0.2 g.l-1 hop iso-ALFA-acids,. Genes positively regulated (8):
SNQ2, PDR15, RTA1, CIS1, PDR16, GRE2, PDR5, YPL088W

Microarray analysis - wt vs TF mutant (indirect evidence; Reimand 2010, PMID 20385592). Strain S288c. Condition: YPD medium; mid-log phase. Genes negatively regulated (1):
RIM8

lacZ - wt vs TF mutant (indirect evidence; Wawrzycka 2010, PMID 20846144). Strain S288c. Condition: SGE medium +CdCl2. Genes positively regulated (1):
YCF1

lacZ - wt vs TF mutant (indirect evidence; Wawrzycka 2010, PMID 20846144). Strain S288c. Condition: SD medium +CdCl2. Genes positively regulated (1):
VMR1

Luciferase - wt vs TF mutant (indirect evidence; Bakhrat 2011, PMID 21365285). Strain S288c. Condition: YPD medium; mid-log phase. Genes negatively regulated (1):
UFO1

lacZ - wt vs TF overexpression (indirect evidence; Kołaczkowska 2012, PMID 22129104). Strain S288c. Condition: YPD medium; mid-log phase. Genes positively regulated (1):
RTA1

RT-PCR - wt vs TF mutant (indirect evidence; Galdieri 2012, PMID 22137896). Strain S288c. Condition: benomyl stress. Genes positively regulated (1):
FLR1

RT-PCR - wt vs TF mutant (indirect evidence; Lavut 2012, PMID 22383896). Strain S288c. Condition: As(III) exposure. Genes positively regulated (1):
UFO1

RT-PCR - wt vs TF mutant (indirect evidence; Lavut 2012, PMID 22383896). Strain S288c. Condition: H2O2 treatment. Genes positively regulated (1):
UFO1

RT-PCR - wt vs TF mutant (indirect evidence; Lavut 2012, PMID 22383896). Strain S288c. Condition: UV. Genes positively regulated (1):
UFO1

RT-PCR - wt vs TF mutant (indirect evidence; Nishida 2014, PMID 24378717). Strain S288c. Condition: 40% Isooctane. Genes positively regulated (1):
PDR5

RT-PCR - wt vs TF mutant (indirect evidence; Nishida-Aoki 2015, PMID 25487302). Strain S288c. Condition: grown in at 30 .C in SDC medium, after exposure of isooctane for 60 min. Genes negatively regulated (1):
PDR5

RT-PCR - wt vs TF mutant (indirect evidence; Ling 2015, PMID 26719765). Strain S288c. Condition: 0.5 g/l galactose + 5% C11 alkane. Genes positively regulated (7):
SNQ2, PDR15, CTT1, YOR1, ICT1, GRE2, PDR5

Luciferase - wt vs TF mutant (indirect evidence; Vanacloig-Pedros 2019, PMID 31296662). Strain BY4741. Condition: SD-His medium + 1 h with 50 uM citrinin. Genes positively regulated (3):
SNQ2, PDR15, PDR5

GFP - wt vs TF double mutant (indirect evidence; Galkina 2020, PMID 32808242). Strain W303-1A. Condition: YPD medium + 20microM PCP (pentachlorophenol). Genes positively regulated (1):
PDR5

RT-PCR - wt vs TF mutant (indirect evidence; Swagatika 2021, PMID 33770579). Strain FY1679-28C. Condition: SC medium + 1h 100microM Cantharidin. Genes positively regulated (1):
PDR5

RNA-seq - wt vs TF mutant (indirect evidence; Nikolov 2022, PMID 35413952). Strain BY4741. Condition: YPD medium. Genes negatively regulated (11):
PHO5, YDR010C, YER188W, YGL262W, FMP48, PAU15, YOR186W, MEK1, TDA6, BDH2, 21S_RRNa

RNA-seq - wt vs TF mutant (indirect evidence; Nikolov 2022, PMID 35413952). Strain BY4741. Condition: YPD medium. Genes positively regulated (29):
VID24, INH1, NDE2, ARO10, YFR057W, MIG2, MIG1, YGL034C, SCW11, YGR079W, MPC3, SAE3, HXT1, NCA3, YKR073C, NFG1, YLR108C, HXT2, REC114, ATR2, AQR1, YOR338W, AMF1, ALD6, HSP26,
SIP4, MIN10, SOE1, SNR65

RT-PCR - wt vs TF variant overexpression (indirect evidence; PMID 36564756). Strain CEN.PK113-5D. Condition: YPD medium. Genes positively regulated (6):
PDR15, YOR1, ERG11, PDR11, PDR5, PDR10

RT-PCR - wt vs TF variant overexpression (indirect evidence; PMID 36564756). Strain CEN.PK113-5D. Condition: YPD medium + 3.5 g/L 2-Phenylethanol. Genes negatively regulated (6):
CTT1, ERG11, PDR11, AUS1, PDR5, PDR12

Luciferase activity - wt vs TF mutant against 18mer promoter regions (indirect evidence; PMID 37873734). Strain FY1679–28c . Condition: YPD medium. Genes positively regulated (7):
YAP5, CWP2, ICT1, RPS18B, PDR5, TEF1, FLR1

RT-PCR - wt vs TF variant overexpression (indirect evidence; PMID 39090744). Strain CEN.PK113-5D. Condition: YPD medium + 3.5 g/L 2-Phenylethanol. Genes positively regulated (7):
CHA1, GCV1, ARO10, ARO9, SHM2, ADE17, GCV2

RNA-seq analysis - TF GOF vs WT (indirect evidence; PMID 39090744). Strain cen.pk-113-5D. Condition: Medium: YEPD (20 g/L peptone, 10 g/L yeast extract, 20 g/L glucose). 2-PE stress: 3.5 g/L 2-PE added to YEPD at inoculation. Genes positively regulated (5):
GCV1, ARO10, ARO9, SHM2, ADE17

RNA-seq analysis - TF GOF vs WT (indirect evidence; PMID 39090744). Strain cen.pk-113-5D. Condition: Medium: YEPD (20 g/L peptone, 10 g/L yeast extract, 20 g/L glucose). 2-PE stress: 3.5 g/L 2-PE added to YEPD at inoculation. Genes negatively regulated (4):
MET10, MET3, MET14, MET16

RT-PCR - wt vs TF variant overexpression (indirect evidence; PMID 39090744). Strain CEN.PK113-5D. Condition: YPD medium + 3.5 g/L 2-Phenylethanol. Genes negatively regulated (3):
MET10, MET3, MET14

lacZ - wt vs TF mutant (indirect evidence; Delahodde 1995, PMID 7623800). Strain S288c. Condition: growth in minimal medium to log phase. Genes positively regulated (1):
PDR3

Northern blot - wt vs TF mutant (indirect evidence; Katzmann 1994, PMID 8007969). Strain S288c. Condition: basal conditions. Genes positively regulated (1):
PDR5

Western blot - wt vs TF overexpression (indirect evidence; Decottignies 1994, PMID 8175692). Strain S288c. Condition: YPD medium; mid-log phase. Genes positively regulated (1):
PDR5

RNAse protection assay WT vs TF overexpression (indirect evidence; Katzmann 1995, PMID 8524254). Strain S288c. Condition: WT cells expressing an over-active Pdr1 allele; cells grown to mid log phase in synthetic medium. Genes positively regulated (1):
YOR1

lacZ - wt vs TF overexpression (indirect evidence; Katzmann 1995, PMID 8524254). Strain S288c. Condition: WT cells expressing an over-active Pdr1 allele; cells grown to mid log phase in synthetic medium. Genes positively regulated (1):
PDR5

lacZ - wt vs TF mutant (indirect evidence; Katzmann 1996, PMID 8798494). Strain S288c. Condition: YPD medium; mid-log phase. Genes positively regulated (1):
PDR5

 (Mahé 1996, PMID 8861209). Strain S288c. Genes regulated, sign not stated (1):
SNQ2

 (Nourani 1997, PMID 9271421). Strain S288c. Genes regulated, sign not stated (2):
HXT9, HXT11

 (Wolfger 1997, PMID 9428726). Strain S288c. Genes regulated, sign not stated (2):
PDR15, PDR10

 (Hallstrom 1998, PMID 9488429). Strain S288c. Genes regulated, sign not stated (1):
YOR1

lacZ - wt vs TF mutant (indirect evidence; Hallstrom 1998, PMID 9488429). Strain S288c. Condition: Minimal medium; mid-log phase. Genes positively regulated (1):
PDR5

Northern blot - wt vs TF mutant (indirect evidence; Cui 1998, PMID 9767597). Strain S288c. Condition: YPD medium; mid-log phase. Genes positively regulated (1):
SNQ2

Microarray analysis - wt vs TF mutant (indirect evidence; Onda 2004, PMID 15145054). Strain S288c. Condition: YPGal + Adenine. Genes positively regulated (38):
RIB5, TVS1, RPN4, SNQ2, COM2, HSP12, EMC4, ARI1, YGL039W, YGR035C, RTA1, MPC3, YOR1, YHI9, YHR140W, IMA3, IMA4, IMA5, OSI1, LAC1, YLL056C, TPO1, ICT1, CIS1, PGA3,
LAF1, PDR16, NCE103, IMA2, GRE2, YOL150C, RSB1, PDR5, CPA1, PDR10, YPL247C, YPL088W, YIL171W

Microarray analysis - wt vs TF mutant (indirect evidence; Anderson 2006, PMID 16896209). Strain S288c. Condition: YPD medium + increasing fluconazole concentrations (evolution during 100 generations). Genes positively regulated (66):
HSP30, STP4, RPN4, SNQ2, HEM13, IPT1, TPS2, HSP42, MTH1, YFT2, HXT3, PDR15, GLC3, PIC2, YER066C-A, RGI1, OLE1, YGL039W, PNC1, STF2, TPO2, ECL1, SLT2, HXT4, HXT1,
ERG9, BAT1, YHR214W-A, PRM5, TIR3, IRC9, HAP4, MET14, FPS1, PPR1, ERG27, YLR101C, YPS3, NCW2, FRE1, MET17, TMA10, SEN1, LAF1, YMR103C, YPK2, PGM2, TDA1, DIA1, CHS1,
MPF1, IZH4, CMK2, PEP12, TMC1, ATG40, HRK1, TPO4, GDH1, YOR385W, PRM4, CIP1, GDH3, BDH2, YAR066W, BAP2

Microarray analysis - wt vs TF mutant (indirect evidence; Schüller 2007, PMID 17881724). Strain S288c. Condition: 0.3 mM 2,4-dichlorophenol. Genes positively regulated (128):
SEO1, YAL065C, PBY1, SSE2, YCL042W, GLK1, GUD1, RTN2, UGX2, SCM3, YDL124W, DIA3, GPM2, RPN4, PST1, TGL2, TPS2, RAD55, YDR124W, SSY1, HSP42, HST4, IPK1, IAT4, GIN4,
EMI2, RGI1, MET6, AAD6, AGX1, YPS5, STR3, ARI1, AMS1, GPG1, YGL039W, CTT1, ECL1, SLI1, SOL4, ECM34, MUP3, AIM17, YHR022C, CUP1-2, RTC3, CRG1, SDP1, XBP1, VHR1,
MET28, GTT1, YPS6, YJL213W, YJL163C, FMP33, INO1, NNR2, MCR1, YKL091C, OSI1, UGP1, GPX1, YLL056C, ICT1, YPS1, YLR152C, TFS1, HMX1, CPR6, SYM1, MET17, TMA10, CIS1, MSC1,
TSL1, LAF1, PGM2, ALD3, GAD1, DSK2, TDA1, GOR1, YTP1, PDR16, NNR1, YGP1, ATO2, YNR014W, GRE2, MDH2, PHM7, PEP12, RSB1, GCY1, ATG40, DCS2, RCN2, TPO4, RDL1,
PDR10, ALD4, OXR1, YDC1, CTR1, GPH1, BDH2, OAF1, SPC72, YAL037W, MTW1, FUN19, SAW1, MDM10, DFP1, PET112, ATG8, PRX1, MOH1, ECM13, PDR3, GIP1, HSP26, ECM8, IML2,
BNA3, YHC3, IKS1

Microarray analysis - wt vs TF mutant (indirect evidence; Banerjee 2008, PMID 17993571). Strain S288c. Genes regulated, sign not stated (62):
PHO3, PHO5, ADH5, EHT1, YBR232C, RIB5, YBR300C, HIS4, TVS1, RRI1, KIN28, RPL13A, SNQ2, YDR015C, NRG1, HPT1, YDR521W, HSP31, SIT1, HOM3, TMT1, GYP8, ARI1, AMS1, PYC1,
YGR137W, AZR1, ECM29, YHI9, YHR140W, HIS5, RPL39, ATG36, YJR154W, CTK1, MYO3, YLL056C, NFG1, ICT1, TIS11, CWC24, DIC1, YML018C, PLB2, ARG7, LAF1, PAH1, YMR196W, SPS19, NMA111,
BCL1, ENB1, ZEO1, IZH4, SAM3, PEP4, YPR127W, YBL108W, PDR3, DPB11, TAX4, APQ13

Microarray analysis - wt vs TF mutant (indirect evidence; Banerjee 2008, PMID 17993571). Strain S288c. Condition: Progesterone stress. Genes negatively regulated (79):
FES1, RTC2, SSE2, DER1, MGR1, YCL042W, GLK1, CIT2, DHH1, YDL159W-A, HSP42, AHA1, ADR1, HSP78, MTH1, HXT7, HXT3, PRB1, GLC3, PHM8, RGI1, ARG56, FTR1, HSP12, HXK1,
RAD54, ARO5, PNC1, STF2, GSC2, BTN2, RTS3, SNG1, AIM17, ARG4, RTC3, HXT4, GRE3, SPO16, MPC2, SHM2, YPS1, GID11, TFS1, SYM1, GSY2, HSP60, TMA10, YLR460C, ERO1,
TSL1, RPM2, HXT2, YET2, YMR046W-A, ISF1, SNO1, SNZ1, PGM2, ARG1, DDR2, SIL1, RTS1, STI1, DCS2, THI72, MPD1, YOR289W, MBF1, ALD4, FIT2, YOR385W, DIP5, ATG41, HSP82,
PDR12, SUR1, GPH1, YBL029C-A

Microarray analysis - wt vs TF mutant (indirect evidence; Banerjee 2008, PMID 17993571). Strain S288c. Condition: Progesterone stress. Genes positively regulated (118):
MAK5, KRR1, SRO9, PWP2, NOP1, TRM82, BFR2, UTP4, PDR15, RPL12B, UTP6, RMT2, PUF6, SNU13, NUG1, KAP123, NSA2, YGL199C, ROK1, PRP43, NSA1, MF(ALPHA)2, OLE1, YGR035C, NOP7,
ENP2, MTR3, NSR1, ELP2, RPS0A, SDA1, PXR1, YOR1, PRS3, CIC1, SSF1, RPF1, GAR1, FUR1, IMP3, DBP8, NMD3, RIX1, YHR214W, IMD2, RRT14, UTP25, URA1, SRP40, RLP24,
BMT6, RFU1, BUD20, CBF5, SAM1, PWP1, NOP56, UTP13, SGD1, CIS1, UTP21, INA1, FPR4, DAT1, UTP14, IMD4, ERB1, ECM16, RRB1, RPA49, PDR16, IPI3, URK1, NOG2, GRE2,
YOL150C, NOP8, TRM11, HRP1, BRX1, TSR4, UTP23, RSB1, NOB1, RKI1, PDR5, DCI1, NOC2, TMA16, YTM1, RRP36, RRS1, YOR309C, NOP58, PDR10, RPA43, RPA190, BMS1, NIP7, NAN1,
